References for The Firmicute phage φU53 Holin (φU53 Holin) Family (TC 1.E.13)
============================================================

Chandry, P.S., S.C. Moore, J.D. Boyce, B.E. Davidson, and A.J. Hillier. (1997). Analysis of the DNA sequence, gene expression, origin of replication and modular structure of the Lactococcus lactis lytic bacteriophage sk1. Mol. Microbiol. 26: 49-64.